5-Aminolevulinic acid (ALA)-induced protoporphyrin IX (PpIX) via the heme biosynthetic pathway
Negative effects of tumor cell nitric oxide on anti-glioblastoma photodynamic therapy. Albert W. Girotti, et al. J Cancer Metastasis Treat. ;6:52. PMC7869587, F1

5-Aminolevulinic acid (ALA)-induced protoporphyrin IX (PpIX) via the heme biosynthetic pathway. Utilization of PpIX for photodynamic therapy (PDT) or fluorescence-guided surgery (FGS) is illustrated. PBG: porphobilinogen; FECH: ferrochelatase; 0PpIX: ground state porphyrin; 1PpIX: singlet excited state porphyrin; 3PpIX: triplet excited state porphyrin; 1O2: photogenerated singlet oxygen
